Alkbh3 (MGI:MGI:1916363)
GO-CAM causal activity model. Organism: Mus musculus.

Annotated activities:
- Alkbh3 has 2-oxoglutarate-dependent dioxygenase activity [PMID 16174769]
- Alkbh3 has cytosine C-5 DNA demethylase activity [PMID 16174769]
- Alkbh3 has not endonuclease activity [PMID 16174769]
- Alkbh3 has not exonuclease activity [PMID 16174769]